Curated chemical-gene interactions, Comparative Toxicogenomics Database
Organism: organism not stated

Interactions in context:
- the compound promotes the reaction [UBIAD1 results in increased ubiquitination of and results in increased degradation of HMGCR protein] (PMID 30662405)
- the compound promotes the reaction [Lovastatin results in decreased farnesylation of HRAS protein] (PMID 9018116)

Compound: geranylgeraniol (MeSH C017338)
